Caption: Vanillin and vanillic acid are the monomers generated from the enzymatic cleavage of some of the major linkages present in lignin. Vanillin and vanillic acid undergo further chemical transformation through a linear set of reactions before cleaving into pyruvate and oxaloacetate. Pyruvate and oxaloacetate then enter the central metabolic pathway of SYK-6 for the generation of its cellular building blocks and energy. SW, softwood.
Paper: Decoding how a soil bacterium extracts building blocks and metabolic energy from ligninolysis provides road map for lignin valorization. Arul M. Varman, et al. Proc Natl Acad Sci U S A. 2016 Oct 4;113(40):E5802-E5811. PMC5056086, F1
Pathway figure: Vanillin and vanillic acid are the monomers generated from the enzymatic cleavage of some of the major linkages present in lignin
